Category: Cytosol;End piece;Mid piece;Principal piece
Organism: Homo sapiens
Source: HPA subcellular, main location

Members (2):
CFAP119, NUBP1